MNXR159871: Long O-antigen consisting of 25 repeat units group O:21 to lipopolysaccharide ligase

Reaction: Extracellular lipopolysaccharide group O:21 with a long O antigen polysaccharide + undecaprenyl diphosphate = Periplasmic O antigen group O:21 polysaccharide with a long chain length (25 repeat units) + Core oligosaccharide lipid A
Not balanced or not checked.
Compounds:
- Extracellular lipopolysaccharide group O:21 with a long O antigen polysaccharide (MNXM1092099; biggM:LPS21__L)
- undecaprenyl diphosphate (MNXM1364680; chebi:53042), C55H92O7P2, charge 0, SMILES CC(C)=CCCC(C)=CCCC(C)=CCCC(C)=CCCC(C)=CCCC(C)=CCCC(C)=CCCC(C)=CCCC(C)=CCCC(C)=CCCC(C)=CCOP(=O)(O)OP(=O)(O)O
- Periplasmic O antigen group O:21 polysaccharide with a long chain length (25 repeat units) (MNXM1092307; biggM:OA21__L)
- Core oligosaccharide lipid A (MNXM47647; biggM:colipa), C176H307N2O100P4, charge -7, SMILES CCCCCCCCCCCCCC(=O)OC(CCCCCCCCCCC)CC(=O)OC1C(NC(=O)CC(CCCCCCCCCCC)OC(=O)CCCCCCCCCCC)C(OCC2OC(OP(=O)([O-])O)C(NC(=O)CC(O)CCCCCCCCCCC)C(OC(=O)CC(O)CCCCCCCCCCC)C2O)OC(COC2(C(=O)[O-])CC(OC3(C(=O)[O-])CC(OC4(C(=O)[O-])CC(O)C(O)C(C(O)CO)O4)C(OC4OC(C)C(O)C(O)C4O)C(C(O)CO)O3)C(OC3OC(C(O)CO)C(OP(=O)([O-])O)C(OC4OC(C(O)COC5OC(C(O)CO)C(O)C(O)C5O)C(OP(=O)([O-])O)C(OC5OC(COC6OC(CO)C(O)C(O)C6O)C(O)C(OC6OC(CO)C(O)C(O)C6OC6OC(COC7OC(C(O)CO)C(O)C(O)C7O)C(O)C(O)C6O)C5O)C4O)C3O)C(C(O)CO)O2)C1OP(=O)([O-])O

The same reaction in each source database:
- BiGG OA21LL (Long O-antigen consisting of 25 repeat units group O:21 to lipopolysaccharide ligase): H+ + Undecaprenyl diphosphate + Extracellular lipopolysaccharide group O:21 with a long O antigen polysaccharide = Core oligosaccharide lipid A + Periplasmic O antigen group O:21 polysaccharide with a long chain length (25 repeat units)
